MNXR158028: reaction in the MetaNetX namespace

Reaction: S-3-hydroxyisobutyrate (MNXM1093173) + NAD(+) (MNXM8) = NADH (MNXM10) + (S)-2-methyl-3-oxopropanoate (MNXM1105058)
Not balanced or not checked.
Compounds:
- S-3-hydroxyisobutyrate (MNXM1093173; biggM:hibut)
- NAD(+) (MNXM8; chebi:57540), C21H26N7O14P2, charge -1, SMILES NC(=O)C1=CC=C[N+]([C@@H]2O[C@H](COP(=O)([O-])OP(=O)([O-])OC[C@H]3O[C@@H](N4C=NC5=C4N=CN=C5N)[C@H](O)[C@@H]3O)[C@@H](O)[C@H]2O)=C1
- NADH (MNXM10; chebi:57945), C21H27N7O14P2, charge -2, SMILES NC(=O)C1=CN([C@@H]2O[C@H](COP(=O)([O-])OP(=O)([O-])OC[C@H]3O[C@@H](N4C=NC5=C4N=CN=C5N)[C@H](O)[C@@H]3O)[C@@H](O)[C@H]2O)C=CC1
- (S)-2-methyl-3-oxopropanoate (MNXM1105058; chebi:62413), C4H5O3, charge -1, SMILES C[C@@H](C=O)C(=O)[O-]

The same reaction in each source database:
- BiGG HACDH: Nicotinamide adenine dinucleotide + S-3-hydroxyisobutyrate = H+ + Nicotinamide adenine dinucleotide - reduced + (S)-Methylmalonate semialdehyde
